Novel Therapeutic Strategy: MEK Inhibitors to Treat cAMP-Mediated AnxietySchematic for the repositioning of MEKi as novel therapeutics for PDE4 blockade/AC activation anxiety
MEK Inhibitors Reverse cAMP-Mediated Anxiety in Zebrafish. Pia R. Lundegaard, et al. Chem Biol. 2015 Oct 22;22(10):1335-1346. PMC4623357, F6

A Novel Therapeutic Strategy: MEK Inhibitors to Treat cAMP-Mediated AnxietySchematic for the repositioning of MEKi as novel therapeutics for PDE4 blockade/AC activation anxiety. In control fish, PDE4 is a negative regulator of cAMP activity. PDE4 blockade/AC activation leads to increased cAMP activity and activation of the MAPK signaling pathway, and is anxiogenic. Treatment with MEKi reduces MAPK activity and is anxiolytic.
